MNXR174329: alpha-glucuronidase

Reaction: aldehydo-D-glucuronate (MNXM147428) + Alcohols (MNXM491162) = Alpha-D-Glucuronides (MNXM491275) + H2O (WATER)
Not balanced or not checked.
Compounds:
- aldehydo-D-glucuronate (MNXM147428; chebi:142686), C6H9O7, charge -1, SMILES O=C[C@H](O)[C@@H](O)[C@H](O)[C@H](O)C(=O)[O-]
- Alcohols (MNXM491162; seedM:cpd22318), HO*, charge 0, SMILES [*]O[H]
- Alpha-D-Glucuronides (MNXM491275; seedM:cpd22356), C6H8O7*, charge -1, SMILES [*]O[C@H]1O[C@H](C(=O)[O-])[C@@H](O)[C@H](O)[C@H]1O
- H2O (WATER; mnx:WATER), H2O, charge 0, SMILES [H]O[H]
EC numbers: 3.2.1.139 (alpha-glucuronidase)

The same reaction in each source database:
- ModelSEED rxn17918 (alpha-glucuronidase; 3.2.1.139-RXN.c; alpha-D-glucosiduronate glucuronohydrolase; alpha-glucosiduronase): H2O + Alpha-D-Glucuronides = Alcohols + GLUCURONATE
